autoinducer AI-1 biosynthesis

Source: MetaCyc pathway diagram

Processes:
1. SAM + an acyl-[acyl-carrier protein] => an N-acyl-L-homoserine lactone + S-methyl-5'-thioadenosine + H+ + acyl-carrier protein
   catalysed by: RhlI; AinS; LasI; TraI; LuxI

Identifier: PWY-6157
